Pathway figure: Cancer as a Metabolic Disorder
Paper: Cancer as a Metabolic Disorder. Jones Gyamfi, et al. Int J Mol Sci. 2022 Feb;23(3):1155. PMC8835572, F4
Text mining of the figure suggests these Homo sapiens genes: ACSS2, LDLR, FAS, ACLY, CD36, MTOR

Caption: Mechanisms of fatty acid metabolic reprogramming. De novo lipogenesis and exogenous uptake of fatty acid both occur to sustain the altered lipid metabolism in cancer cells. The transporters CD36, FATPs, and FABPpm regulate exogenous fatty acid import. Increased CD36 and FATP expression is reported in various cancers. The oncogenic PI3K/Akt pathway is activated to regulate fatty acid metabolism. Activation of SREBPs is key in de novo lipogenesis and catabolism of imported fatty acids. MCT, monocarboxylate transporter; CD36, cluster of differentiation 36; FAs, fatty acids; FATPs, fatty acid transport proteins; FABPpm, fatty acid-binding protein; ACLY, ATP–citrate lyase; ACSS2, acyl-CoA synthetase short-chain family member 2; ACC, acetyl-CoA carboxylase; FASN, fatty acid synthase; SREBPs, sterol regulatory element-binding proteins. Figure created using BioRender.
